Electron transport chain: OXPHOS system in mitochondria
Homo sapiens pathway, WikiPathways WP111
Classified as: electron transport chain pathway; classic metabolic pathway

An electron transport chain (ETC) couples a chemical reaction between an electron donor (such as NADH) and an electron acceptor (such as O₂) to the transfer of H⁺ ions across a membrane, through a set of mediating biochemical reactions. These H⁺ ions are used to produce adenosine triphosphate (ATP), the main energy intermediate in living organisms, as they move back across the membrane. 
In mitochondria, it is the conversion of oxygen to water, NADH to NAD+ and succinate to fumarate that drives the transfer of H⁺ ions.
Source: Wikipedia.

Steps of the pathway (the order is not curated; it follows the arrows of the diagram):
1. e⁻ leads to Ubiquinone
2. Ubiquinone leads to Cytochrome C
3. NDUFB6:NDUFC1:NDUFA8:NDUFA3:NDUFV2:NDUFA6:NDUFB9:NDUFS6:NDUFA2:ND4L:NDUFS5:NDUFS7:NDUFS4:NDUFB1:NDUFA9:NDUFB3:NDUFB4:ND6:ND2:NDUFAB1:ND5:DAP13 (NDUFA12):NDUFB7:NDUFA1:NDUFB5:NDUFS3:ND1:NDUFV1:Complex 1:NDUFS1:NDUFA7:ND4:NDUFC2:NDUFB2:NDUFS2:NDUFB10:NDUFA5:NDUFV3:NDUFA10:ND3:NDUFS8:NDUFB8:NDUFA11:NDUFA13 complex leads to [Assembly PW complex 1] (dashed line)
4. H⁺ -- H⁺
5. H⁺ -- H⁺ + ATP (catalysed by Stalk (ATP5O (ATP5PO):ATP5J (ATP5PF) complex))
6. H⁺ -- H⁺ (catalysed by (UCRC (UQCR10), UQCR (UQCR11), UQCRFS1, UQCRC2, UQCRH, QP-C (UQCRQ), UQCRB, UQCRC1, CYTB))
7. O₂ leads to H₂O
8. [TCA cycle] leads to NADH (dashed line)
9. NADH leads to NAD+ + e⁻
10. Succinate leads to e⁻
11. FAD + e⁻ leads to FADH2
12. FADH2 leads to FAD + e⁻ (catalysed by (SDHB, SDHA, SDHD, SDHC))

Also drawn, without a connecting line: (SLC25A14, SLC25A27, UCP3, UCP2, UCP1); F0 complex (ATP5I (ATP5ME):ATP5J2 (ATP5MF):ATP5G2 (ATP5MC2):ATP8:ATP5L (ATP5MG):ATP5G1 (ATP5MC1):ATP5S (DMAC2L):ATPIF1 (ATP5IF1):ATP6:ATP5G3 (ATP5MC3):ATP5H (ATP5PD):ATP5F1 (ATP5PB) complex); (SLC25A5, SLC25A6, SLC25A4); (COX15, COX11, SCO1, SURF1, COX17); F1 complex (ATP5A1 (ATP5F1A):ATP5B (ATP5F1B):ATP5D (ATP5F1D):ATP5E (ATP5F1E):ATP5C1 (ATP5F1C) complex); ATP synthase complex

Gene products (106): ATP5F1A, NDUFB6, ATP5ME, SLC25A5, COX15, COX6B1, UQCR10, COX6C, ATP5MF, ATP5PO, ATP5MC2, NDUFC1, ATP5F1B, NDUFA8, UQCR11, NDUFA3, SLC25A14, NDUFV2, NDUFA6, COX2, NDUFB9, NDUFS6, UQCRFS1, NDUFA2, ND4L, ATP8, NDUFS5, COX5A, UQCRC2, COX11, ATP5PF, SDHB, COX1, COX7A2L, NDUFS7, COX6A1, SLC25A27, NDUFS4, COX7A1, COX4I1, COX7A2P2, SLC25A6, ATP5MG, NDUFB1, UCP3, UQCRH, NDUFA9, NDUFB3, ATP5MC1, NDUFB4, COX7A2, ND6, DMAC2L, SDHA, ND2, NDUFAB1, COX7B, UQCRQ, SLC25A4, UQCRB, ND5, NDUFA12, SCO1, SDHD, ATP5IF1, NDUFB7, NDUFA1, UQCRC1, NDUFB5, COX5B, ATP6, COX3, NDUFS3, COX8A, ND1, NDUFV1, SDHC, ATP5MC3, COX6A2, SURF1, NDUFS1, NDUFA7, ND4, ATP5PD, NDUFC2, NDUFB2, NDUFS2, COX7C, ATP5F1D, NDUFB10, COX17, COXFA4, NDUFA5, ATP5PB, ATP5F1E, ATP5F1C, NDUFV3, NDUFA10, UCP2, ND3, NDUFS8, NDUFB8, CYTB, UCP1, NDUFA11, NDUFA13

Small molecules: O₂ (HMDB0001377), H⁺ (CHEBI:15378), ATP (KEGG Compound C00002), Succinate (KEGG Compound C00042), e⁻ (KEGG Compound C05359), FADH2 (KEGG Compound C01352), FAD (KEGG Compound C00016), NAD+ (KEGG Compound C00003), H₂O (HMDB0002111), Cytochrome C (KEGG Compound C00524), NADH (KEGG Compound C00004), Ubiquinone (HMDB0002012)

Linked pathways: TCA cycle; Assembly PW complex 1
Diagram labels: Complex V ATP synthase; Complex I; Complex III; Complex IV; Complex II; NADH-ubiquinone oxidoreductase; Cytochrome C oxidase; Adenine nucleotide translocator; Ubiquinol-cytochrome C reductase; Succinate-ubiquinone oxidoreductase; Uncoupling protein; C subunit; Assembly; Binds ATP synthase beta
Literature for components:
- NDUFA4 (COXFA4): PMID 22902835, 23746447
References:
- Balsa E et al. (2012) NDUFA4 is a subunit of complex IV of the mammalian electron transport chain. Cell Metab. PMID 22902835
- Pitceathly RD et al. (2013) NDUFA4 mutations underlie dysfunction of a cytochrome c oxidase subunit linked to human neurological disease. Cell Rep. PMID 23746447
- Signes A et al. (2018) Assembly of mammalian oxidative phosphorylation complexes I-V and supercomplexes. Essays Biochem. PMID 30030361